A KEGG ortholog group

## Pathways
Ribosome biogenesis in eukaryotes (map03008)

## Functional classification
KEGG Orthology (KO) > Brite Hierarchies > Protein families: genetic information processing > Ribosome biogenesis
KEGG Orthology (KO) > Brite Hierarchies > Protein families: genetic information processing > Translation factors
Ribosome biogenesis > Eukaryotic type > Pre-60S particles > Export and cytoplasmic maturation factors
Translation factors > Eukaryotic type > Initiation factors > eIF-6

Name of this ortholog: translation initiation factor 6
KEGG ortholog K03264
Symbol: EIF6

## Genes in model organisms
Homo sapiens (human): EIF6
Mus musculus (house mouse): Eif6
Drosophila melanogaster (fruit fly): eIF6
Caenorhabditis elegans (nematode): eif-6
Saccharomyces cerevisiae (budding yeast): TIF6
Arabidopsis thaliana (thale cress): eIF6B, eIF6A
Rattus norvegicus (rat): Eif6
Danio rerio (zebrafish): eif6
Schizosaccharomyces pombe (fission yeast): tif6
Oryza sativa japonica (Japanese rice): 4326910, 4344055

## Cross-references
COG: COG1976
GO: 0003743

## References
Ray P et al. The Saccharomyces cerevisiae 60 S ribosome biogenesis factor Tif6p is regulated by Hrr25p-mediated phosphorylation. J Biol Chem 283:9681-91 (2008) doi:10.1074/jbc.M710294200
Lo KY et al. Defining the pathway of cytoplasmic maturation of the 60S ribosomal subunit. Mol Cell 39:196-208 (2010) doi:10.1016/j.molcel.2010.06.018
